Regulon: FabR regulon
Species: Stenotrophomonas maltophilia K279a
Database: RegPrecise 3
Biological process: Fatty acid biosynthesis
Effector: Unsaturated acyl-CoA; Unsaturated acyl-ACP
Regulator family: TetR
Regulog: FabR - Xanthomonadales
Regulator type: Transcription factor
Regulation mode: repressor
Size: 3 genes in 2 operons
Method: comparative genomics reconstruction; positions are relative to the first gene's start codon

Regulated operons:
- desC-desB. Site: AATATACACATGTATACA at -9 (score 6.3). Genes: desC (Smlt2832): Flavodoxin reductases (ferredoxin-NADPH reductases) family 1; desB (Smlt2831): Acyl-CoA delta-9-desaturase, DesB.
- fabR2. Site: TGTATACATGTGTATATT at -62 (score 6.3). Genes: fabR2 (Smlt2833): Unsaturated fatty acid biosythesis repressor FabR, TetR family.
